Organism: Homo sapiens

Regulation collected from pathway and interaction resources:
MAPKAPK5 (MAP kinase-activated protein kinase 5) activates [this gene product] [HINT, HPRD, Lit-BM-17, REACH, SIGNOR, iPTMnet; PMID 21675959, 32707033, 33961781, 18720373, 23602568, 1319925, 28252035]
MAPK14 (Mitogen-activated protein kinase 14) acts on [this gene product] [ACSN, NetworKIN; PMID 11274345, 12738796, 15187187, 18039929, 17570479]
PAK1 (Serine/threonine-protein kinase PAK 1) acts on [this gene product] [Reactome, dbPTM; PMID 18669648, 21177870]
DUSP2 (Dual specificity protein phosphatase 2) inhibits [this gene product] [SIGNOR; PMID 28252035]
[this gene product] ([this gene product]) acts on [this gene product] [HPRD, HPRD-phos, PhosphoSite, iPTMnet, phosphoELM; PMID 1319925]
Signalling regulators without a cited paper, each activates [this gene product]: MAP2K5 [KEGG]
Signalling regulators without a cited paper, each acts on [this gene product]: PAK2 [Reactome, iPTMnet]
Signalling regulators without a cited paper, each inhibits [this gene product]: PRKCZ [KEGG]
AR (Androgen receptor) regulates transcription of [this gene product] [HTRIdb; PMID 20610535]
E2F4 (Transcription factor E2F4) regulates transcription of [this gene product] [HTRIdb; PMID 17531812]
hsa-miR-127 targets the mRNA of [this gene product] [miRTarBase; PMID 23880861]
Small molecules without a cited paper, each acts on [this gene product]: 216239 [CancerDrugsDB]
Phosphorylation at Ser186 by PAK1 [Reactome, dbPTM; PMID 18669648, 21177870]; MAPKAPK5 [REACH, SIGNOR; PMID 1319925, 28252035]
Phosphorylation at Ser196 by [this gene product] [HPRD, KEA, phosphoELM; PMID 1319925]
Binding partners, no direction known: CCND1 [KEGG]; ELK1 [KEGG]; FOS [KEGG]; HSP90AB1 [HINT, IntAct, Lit-BM-17; PMID 32707033, 22939624]; JUN [KEGG]; MEF2C [KEGG]; MT-CO2 [KEGG]; PTGS2 [KEGG]

Intercellular roles and location: intracellular, receptor
NetPath pathways: B cell receptor (BCR); Prolactin

Target: MAPK4
Identifier: P31152
Protein name: Mitogen-activated protein kinase 4